MNXR162585: Alpha D rhamnosyltransferase WbpY Pseudomonas specific

Reaction: 3n Rhamnosyl alfa 1 3 N acetyl glucosamine undecaprenyl diphosphate + 2 GMP = 2 GDP D rhamnose + Rhamnosyl alpha 1 3 N acetyl glucosamine undecaprenyl diphosphate
Not balanced or not checked.

The same reaction in each source database:
- BiGG RHMNT2 (Alpha D rhamnosyltransferase WbpY Pseudomonas specific): 2 GMP C10H12N5O8P + 3n Rhamnosyl alfa 1  3   N acetyl glucosamine undecaprenyl diphosphate = 2 GDP D rhamnose + Rhamnosyl alpha 1  3  N acetyl glucosamine undecaprenyl diphosphate
